CENP-A nucleosome
Type: complex
Organism: Homo sapiens
Identifier: SIGNOR-C321
Members: H2AC4, H2BC11, CENPA, H4C1

Targets:
- CENP-A nucleosome (complex) up-regulates Centromere_assembly (phenotype) (indirect). PMID 20566683
- CENP-A nucleosome (complex) up-regulates Chromatine_condensation (phenotype) (indirect). PMID 20566683